Ortholog: phytochrome B
KEGG ortholog K12121
Symbol: PHYB

## Pathways
  Circadian rhythm - plant (map04712)

## Genes in model organisms
  Arabidopsis thaliana (thale cress): PHYB
  Oryza sativa japonica (Japanese rice): phyB
